MNXR97088: 1,2-diacyl-sn-glycerol acylhydrolase (18:1(9Z)/18:1(11Z))

Reaction: (9Z)-octadecenoate + 1-monoacylglycerol (18:1(9Z)) = 1,2-Diacyl-sn-glycerol (1-(9Z)-octadecenoyl,2-(11Z)-octadecenoyl, 18:1(9Z)/18:1(11Z)) + H2O
Not balanced or not checked.
Compounds:
- (9Z)-octadecenoate (MNXM1364393; chebi:30823), C18H33O2, charge -1, SMILES CCCCCCCC/C=C\CCCCCCCC(=O)[O-]
- 1-monoacylglycerol (18:1(9Z)) (MNXM147360; biggM:mag1819Z)
- 1,2-Diacyl-sn-glycerol (1-(9Z)-octadecenoyl,2-(11Z)-octadecenoyl, 18:1(9Z)/18:1(11Z)) (MNXM145573; biggM:12dgr1819Z18111Z)
- H2O (WATER; mnx:WATER), H2O, charge 0, SMILES [H]O[H]

The same reaction in each source database:
- BiGG DAGAH1819Z18111Z (1,2-diacyl-sn-glycerol acylhydrolase (18:1(9Z)/18:1(11Z))): H+ + Octadecenoate (n-C18:1) + 1-monoacylglycerol (18:1(9Z)) = H2O H2O + 1,2-Diacyl-sn-glycerol (1-(9Z)-octadecenoyl,2-(11Z)-octadecenoyl, 18:1(9Z)/18:1(11Z))
